Relations of Homo sapiens CYB5R2 in Comparative Toxicogenomics Database, through Pathway Commons
Pathway Commons computed the links between genes from records about chemicals. Many just mean that two genes share a chemical or a treatment in the cited papers.

CYB5R2 has its expression controlled by PPARA [PMID 19710929].
CYB5R2 is affected by 2,2',4,4'-Tetrabromodiphenyl ether [PMID 31675489]; 2,3,7,8-tetrachlorodibenzodioxine [PMID 20106945, 21632981, 22574217]; 2,4-dibromophenyl 2,4,6-tribromophenyl ether [PMID 31675489]; 5-aza-2'-deoxycytidine [PMID 21095227]; Arsenic Trioxide [PMID 20458559]; Delta(9)-tetrahydrocannabinol [PMID 29691375]; Resveratrol [PMID 25888808]; aldehyde [PMID 25014914]; all-trans-retinoic acid [PMID 16249480, 33167477]; benzo[a]pyrene [PMID 21802500, 27901495]; beta-naphthoflavone [PMID 32151702]; bisphenol A [PMID 31601247]; butanal [PMID 26079696]; calcitriol [PMID 16002434]; copper(II) oxide [PMID 22077320]; cyclosporin A [PMID 27989131]; cytarabine [PMID 21198554]; decabromodiphenyl ether [PMID 31675489]; fulvestrant [PMID 31601247]; gallic acid [PMID 34408198]; methylisothiazolinone [PMID 31629900]; methylmercury chloride [PMID 23179753]; pentanal [PMID 26079696]; pirinixic acid [PMID 19710929]; propanal [PMID 26079696].
CYB5R2 is affected by sodium arsenite [PMID 29361514, 34032870]; sunitinib [PMID 31533062]; temozolomide [PMID 31758290]; tert-butyl hydroperoxide [PMID 15336504]; triclosan [PMID 30510588, 32143076]; valproic acid [PMID 24935251].